# F-box and leucine-rich repeat protein 10/11
KEGG ortholog K10276
Symbol: FBXL10_11, KDM2
EC: 1.14.11.27

## Reactions catalysed
- Protein N6,N6-dimethyl-L-lysine + 2 2-Oxoglutarate + 2 Oxygen <=> Protein lysine + 2 Succinate + 2 Formaldehyde + 2 CO2 (R10056)

## Pathways
- Polycomb repressive complex (map03083)

## Functional classification
- KEGG Orthology (KO) > Brite Hierarchies > Protein families: genetic information processing > Transcription factors
- KEGG Orthology (KO) > Brite Hierarchies > Protein families: genetic information processing > Ubiquitin system
- KEGG Orthology (KO) > Brite Hierarchies > Protein families: genetic information processing > Chromosome and associated proteins
- Enzymes > 1. Oxidoreductases > 1.14  Acting on paired donors, with incorporation or reduction of molecular oxygen > 1.14.11  With 2-oxoglutarate as one donor, and incorporation of one atom of oxygen into each donor > 1.14.11.27  [histone H3]-dimethyl-L-lysine36 demethylase
- Transcription factors > Eukaryotic type > Zinc finger > CXXC CpG-binding proteins
- Ubiquitin system > Ubiquitin ligases (E3) > Multi subunit type E3 > SCF complex > Target recognizing subunit (F-box)
- Chromosome and associated proteins > Eukaryotic type > Histone modification proteins > Histone demethylases
- Chromosome and associated proteins > Eukaryotic type > Histone modification proteins > Polycomb repressive complex (PRC) and associated proteins > Noncanonical PRC1 (PRC1.1)

## Genes in model organisms
- Homo sapiens (human): KDM2A, KDM2B
- Mus musculus (house mouse): Kdm2a, Kdm2b
- Drosophila melanogaster (fruit fly): Kdm2
- Caenorhabditis elegans (nematode): jhdm-1
- Saccharomyces cerevisiae (budding yeast): JHD1
- Rattus norvegicus (rat): Kdm2b, Kdm2a
- Danio rerio (zebrafish): kdm2bb, kdm2ba, kdm2aa, kdm2ab
- Schizosaccharomyces pombe (fission yeast): epe1

## Cross-references
- GO: 0051864

## References
- Tsukada Y et al. Histone demethylation by a family of JmjC domain-containing proteins. Nature 439:811-6 (2006) doi:10.1038/nature04433
